dicer pathway

Organism: Homo sapiens
Source: BioCarta (as imported by the Pathway Interaction Database) dicerpathway

Outcomes:
- RNA fragment catabolic process: positive regulators: RISC

Steps:

Step 1
Inputs: dsRNA
Outputs: siRNA
Catalyst: Dicer (DICER1)

Genes (2): AGO2, DICER1